bitertanol
Homo sapiens, Comparative Toxicogenomics Database, MeSH C083642

Bitertanol results in decreased activity of protein:
- AHR (PMID 25684042)
- CYP51A1 (PMID 16989930)

Bitertanol binds to protein:
- MMP9 (PMID 32278787)

Interactions in context:
- bitertanol inhibits the reaction [Tetrachlorodibenzodioxin results in increased activity of AHR protein] (PMID 25684042)
- [prothioconazole co-treated with terbutylazine co-treated with bitertanol co-treated with cypermethrin co-treated with Malathion] results in increased activity of AHR protein (PMID 25684042)
- [bitertanol co-treated with propiconazole co-treated with cypermethrin] inhibits the reaction [Dihydrotestosterone binds to and results in increased activity of AR protein] (PMID 23871939)
- bitertanol inhibits the reaction [Dihydrotestosterone binds to and results in increased activity of AR protein] (PMID 23871939)
- bitertanol inhibits the reaction [Metribolone binds to and results in increased activity of AR protein] (PMID 23871939)
- Dihydrotestosterone inhibits the reaction [bitertanol results in increased activity of AR protein] (PMID 15064155)
- [terbutylazine co-treated with bitertanol co-treated with propiconazole co-treated with cypermethrin co-treated with Malathion] inhibits the reaction [Dihydrotestosterone binds to and results in increased activity of AR protein] (PMID 23871939)
- [terbutylazine co-treated with bitertanol co-treated with propiconazole co-treated with cypermethrin co-treated with Malathion] results in decreased activity of AR protein (PMID 23871939)
- bitertanol binds to and results in increased activity of NR1I2 protein (PMID 21115097)
- bitertanol inhibits the reaction [Thyroxine binds to TTR protein] (PMID 39365753)

Effects on cell and tissue processes:
- bitertanol affects androgen receptor signaling pathway, in Cell Line (PMID 39365753)
- bitertanol results in increased developmental growth, in Musculoskeletal System (PMID 31708466)
- bitertanol affects intracellular estrogen receptor signaling pathway, in Cell Line (PMID 39365753)
